Pathway figure: STAT3 regulates the stemness of liver cancer stem cells
Paper: JAK/STAT signaling in liver disease: a therapeutic target or a context-dependent double-edged sword?. Tuokai Wang, et al. J Transl Med. 2026;24(NA). PMC13217973, F3
Possible Homo sapiens genes, matched automatically to the figure's text: NANOG, EPCAM, STAT3, TFCP2L1

Caption: STAT3 regulates the stemness of liver cancer stem cells. (A) Liver cancer cells first produce large amounts of exosomes. Exosomes can mediate the joint suppression of p-STAT3 by p120-catenin and lnc-DILC, which activates the IL-6/JAK pathway. p-STAT3 enters the nucleus to regulate gene transcription, ultimately promoting LCSC proliferation. (B) p-STAT3 induces TFCP2L1 to upregulate stemness markers such as CD133 and NANOG, thereby promoting LCSC proliferation. The small molecule Ti3 can inhibit this process. (Created in biorender.com)
